A drug group

Name of this drug group: Encenicline
KEGG drug group DG01852

Members
- D10626  Encenicline (USAN/INN)
- D10702  Encenicline hydrochloride (USAN)
- D10789  Encenicline hydrochloride hydrate (JAN)
